A KEGG ortholog group

Pathways
  Vancomycin resistance (map01502)
  Two-component system (map02020)

Modules
  Vancomycin resistance, D-Ala-D-Lac type (M00651)

Functional classification
  KEGG Orthology (KO) > Brite Hierarchies > Protein families: metabolism > Protein kinases
  KEGG Orthology (KO) > Brite Hierarchies > Protein families: signaling and cellular processes > Two-component system
  KEGG Orthology (KO) > Brite Hierarchies > Protein families: signaling and cellular processes > Antimicrobial resistance genes
  Enzymes > 2. Transferases > 2.7  Transferring phosphorus-containing groups > 2.7.13  Protein-histidine kinases > 2.7.13.3  histidine kinase
  Protein kinases > Histidine kinases > OmpR family
  Two-component system > OmpR family > VanS-VanR (VanB type vancomycin resistance)
  Antimicrobial resistance genes > Gene sets > Vancomycin resistance modules > Vancomycin resistance, D-Ala-D-Lac type

This ortholog is two-component system, OmpR family, sensor histidine kinase VanS.
KEGG ortholog K18345
Symbol: vanSB, vanS, vanSD
EC: 2.7.13.3

Cross-references
  COG: COG0642
  GO: 0000155

References
  Evers S and Courvalin P. Regulation of VanB-type vancomycin resistance gene expression by the VanS(B)-VanR (B) two-component regulatory system in Enterococcus faecalis V583. J Bacteriol 178:1302-9 (1996) PMID:8631706
  Chancey ST et al. Acquired inducible antimicrobial resistance in Gram-positive bacteria. Future Microbiol 7:959-78 (2012) doi:10.2217/fmb.12.63
